pyruvate fermentation to lactate

Organism: Mus musculus
Source: MouseCyc (gene list; steps from MetaCyc)

Steps:
1. pyruvate + NADH + H+ <=> (S)-lactate + NAD+ (EC 1.1.1.27; L-LACTATE-DEHYDROGENASE-RXN)

Genes (4): Ldhb, Ldhc, Ldha, Ldhal6b

Identifier: PWY-5481
Synonyms: pyruvic acid fermentation to L-lactic acid
Pathway class: Pyruvate Fermentation to Lactate
Part of: homolactic fermentation; hexitol fermentation to lactate, formate, ethanol and acetate; pyruvate fermentation to acetate and lactate II; superpathway of anaerobic sucrose degradation
Expected taxonomic range: Eukaryota; Bacteria
